# m-Chlorobenzamide
KEGG compound C11731
Also called: 3-Chlorobenzamide

## Properties
* Formula: C7H6ClNO
* Exact mass: 155.0138
* Mol weight: 155.5816

## Cross-references
* CAS: 618-48-4
* PubChem: 13896
* ChEBI: 10587
* PDB-CCD: WCE[PDBj]
* NIKKAJI: J95.383K
